Transport Inner Membrane in Shigella flexneri 2a str. 301
Subsystem of iSF_1195, a genome-scale metabolic model of Shigella flexneri 2a str. 301. It holds 6 reactions and 3 genes.

reaction | equation | compartment | EC | gene rule | PMID
TARTRtpp: Tartrate facilitated transport periplasm | L-tartrate [periplasm] ⇌ L-tartrate [cytosol] | several | - | - | -
4HOXPACt2pp: 4 hydroxyphenylacetate transport in via proton symport periplasm | 4-Hydroxyphenylacetate [periplasm] + H+ [periplasm] → 4-Hydroxyphenylacetate [cytosol] + H+ [cytosol] | several | - | hpaX [SF4378] | -
OAAt2_2pp: Oxaloacetate transport via proton symport 2 H  periplasm | 2 H+ [periplasm] + Oxaloacetate [periplasm] → 2 H+ [cytosol] + Oxaloacetate [cytosol] | several | - | dctA [SF3560] | -
AIRStpp: Aminoimidazole riboside facilitated transport periplasm | Aminoimidazole-riboside [periplasm] ⇌ Aminoimidazole-riboside [cytosol] | several | - | - | -
CYSIabcpp: L cystine uptake via ABC system periplasm | ATP [cytosol] + L Cystine [periplasm] + H2O [cytosol] → ADP [cytosol] + L Cystine [cytosol] + H+ [cytosol] + Phosphate [cytosol] | several | 3.6.3.21 | - | -
12PPDStpp_copy2: (S)-Propane-1,2-diol facilitated transport (periplasm) | (S)-Propane-1,2-diol [periplasm] ⇌ (S)-Propane-1,2-diol [cytosol] | several | - | SF4005 | -